ARHGEF11: innate immunity interactions
Curated in InnateDB. Organism: Homo sapiens.

PLCG1 interacts with ARHGEF11 (physical association). peptide array, PMID 17474147
RHOB interacts with ARHGEF11 (physical association). two hybrid, PMID 19637314